Causal activity model. Organism: Mus musculus.

1. activity of Nfkbiz [direct assay: PMID 15618216]
   occurs in: nucleus [PMID 15618216]

2. activity of Nfkbiz [direct assay: PMID 15618216]
   part of: gene expression [PMID 15618216]

3. transcription coregulator activity, enabled by Nfkbiz [direct assay: PMID 15618216]

4. transcription coregulator activity, enabled by Nfkb1 [direct assay: PMID 15618216]

Gene products: Nfkb1, Nfkbiz

Model: Nfkbiz mouse PMID:15618216